Organism: Vesicomyosocius okutanii subsp. Calyptogena okutanii (strain HA)

Sub-pathway: D-ribose 5-phosphate from D-ribulose 5-phosphate (non-oxidative stage)
Step 1 of 1: Ribose-5-phosphate isomerase A, gene rpiA (COSY_0220), UniProt A5CXI2, EC 5.3.1.6
  aldehydo-D-ribose 5-phosphate = D-ribulose 5-phosphate [RHEA:14657]
  Evidence for the pathway: by sequence model

Pathway: pentose phosphate pathway (carbohydrate degradation) in Vesicomyosocius okutanii subsp. Calyptogena okutanii (strain HA).
